Organism: Yersinia pseudotuberculosis serotype I (strain IP32953)

Sub-pathway: glycerone phosphate from sn-glycerol 3-phosphate (anaerobic route)
Step 1 of 1: Anaerobic glycerol-3-phosphate dehydrogenase subunit B, gene glpB (YPTB0210), UniProt Q66FX5, EC 1.1.5.3
  a quinone + sn-glycerol 3-phosphate = dihydroxyacetone phosphate + a quinol [RHEA:18977]
  Cofactors: FMN
  Function: Conversion of glycerol 3-phosphate to dihydroxyacetone. Uses fumarate or nitrate as electron acceptor.
  Evidence for the pathway: by sequence model

Pathway: glycerol degradation via glycerol kinase pathway (polyol metabolism) in Yersinia pseudotuberculosis serotype I (strain IP32953).
